APP(AICD)-FOXO1 complex
Homo sapiens, CORUM

In human cells, AICD physically interacts with FoxO1, FoxO3a, or FoxO4 in HEK 293T cells in the cytoplasm, translocates with Foxo3a into the nucleus upon oxidative stress, and promotes FoxO-induced transcription of pro-apoptotic gene Bim. Data demonstrate that APP modulates FoxO-mediated cell death through AICD, which acts as a transcriptional co-activator of FoxO. AICD is a small APP intracellular domain.

Functions: amyloid-beta binding; cytoplasm; apoptotic process; cell death
Disease: APP is involved in Alzheimer's disease.
Drugs: Aducanumab reduced brain amyloid-beta plaques in a time- and dose-dependent manner and a slowed decline in cognition in the high-dose treated group. It has been the first drug targeting the AD pathologic hallmark and has effectively reduced the clinical progression of the disease, however, was only effective in the mild or early stages of AD (PMID: 36775284). Lecanemab (Leqembi) did not slow cognitive decline in APOE4 carriers; rather, it enhanced the decline in study participants with 2 APOE4 genes (PMID: 37676096).
Cell line: HEK 293T cells; SY-SH5Y cells
Purification: coimmunoprecipitation
Reference: PMID 24832605

Subunits (2):
- FOXO1 (forkhead box O1): Forkhead box protein O1
- APP (amyloid beta precursor protein): Amyloid-beta precursor protein
